# References for The Homotrimeric Cation Channel (TRIC) Family (TC 1.A.62)

Cabral, W.A., M. Ishikawa, M. Garten, E.N. Makareeva, B.M. Sargent, M. Weis, A.M. Barnes, E.A. Webb, N.J. Shaw, L. Ala-Kokko, F.L. Lacbawan, W. Högler, S. Leikin, P.S. Blank, J. Zimmerberg, D.R. Eyre, Y. Yamada, and J.C. Marini. (2016). Absence of the ER Cation Channel TMEM38B/TRIC-B Disrupts Intracellular Calcium Homeostasis and Dysregulates Collagen Synthesis in Recessive Osteogenesis Imperfecta. PLoS Genet 12: e1006156.
Haralambieva, I.H., H.Q. Quach, I.G. Ovsyannikova, K.M. Goergen, D.E. Grill, G.A. Poland, and R.B. Kennedy. (2022). T Cell Transcriptional Signatures of Influenza A/H3N2 Antibody Response to High Dose Influenza and Adjuvanted Influenza Vaccine in Older Adults. Viruses 14:.
He, F., J. Yu, J. Yang, S. Wang, A. Zhuang, H. Shi, X. Gu, X. Xu, P. Chai, and R. Jia. (2021). mA RNA hypermethylation-induced BACE2 boosts intracellular calcium release and accelerates tumorigenesis of ocular melanoma. Mol Ther. [Epub: Ahead of Print]
Kasuya, G., M. Hiraizumi, A.D. Maturana, K. Kumazaki, Y. Fujiwara, K. Liu, Y. Nakada-Nakura, S. Iwata, K. Tsukada, T. Komori, S. Uemura, Y. Goto, T. Nakane, M. Takemoto, H.E. Kato, K. Yamashita, M. Wada, K. Ito, R. Ishitani, M. Hattori, and O. Nureki. (2016). Crystal structures of the TRIC trimeric intracellular cation channel orthologues. Cell Res 26: 1288-1301.
Li, S., X. Cheng, K. Zhang, Y. Wang, H. Wei, Y. Zhi, Z. Cheng, Y. Guo, H. Li, Y. Tian, X. Liu, and W. Tian. (2025). Genome-wide analysis of TMEM38 family revealed functional roles of TMEM38B in fat deposition and its miRNA-mediated regulation in chicken. Poult Sci 104: 105694. [Epub: Ahead of Print]
Lv, F., X.J. Xu, J.Y. Wang, Y. Liu, Asan, J.W. Wang, L.J. Song, Y.W. Song, Y. Jiang, O. Wang, W.B. Xia, X.P. Xing, and M. Li. (2016). Two novel mutations in TMEM38B result in rare autosomal recessive osteogenesis imperfecta. J Hum Genet. [Epub: Ahead of Print]
Matyjaszkiewicz, A., E. Venturi, F. O''Brien, T. Iida, M. Nishi, H. Takeshima, K. Tsaneva-Atanasova, and R. Sitsapesan. (2015). Subconductance gating and voltage sensitivity of sarcoplasmic reticulum K+ channels: a modeling approach. Biophys. J. 109: 265-276.
Ou, X., J. Guo, L. Wang, H. Yang, X. Liu, J. Sun, and Z. Liu. (2017). Ion- and water-binding sites inside an occluded hourglass pore of a trimeric intracellular cation (TRIC) channel. BMC Biol 15: 31.
Ramzan, K., M. Alotaibi, R. Huma, and S. Afzal. (2021). Detection of a Recurrent TMEM38B Gene Deletion Associated with Recessive Osteogenesis Imperfecta. Discoveries (Craiova) 9: e124.
Shin, S.K., H.S. Park, H.J. Kwon, H.J. Yoon, and J.W. Suh. (2007). Genetic characterization of two S-adenosylmethionine-induced ABC transporters reveals their roles in modulations of secondary metabolism and sporulation in Streptomyces coelicolor M145. J Microbiol Biotechnol 17: 1818-1825.
Silverio, A.L. and M.H. Saier, Jr. (2011). Bioinformatic characterization of the trimeric intracellular cation-specific channel protein family. J. Membr. Biol. 241: 77-101.
Su, M., F. Gao, Q. Yuan, Y. Mao, D.L. Li, Y. Guo, C. Yang, X.H. Wang, R. Bruni, B. Kloss, H. Zhao, Y. Zeng, F.B. Zhang, A.R. Marks, W.A. Hendrickson, and Y.H. Chen. (2017). Structural basis for conductance through TRIC cation channels. Nat Commun 8: 15103.
Yang, H., M. Hu, J. Guo, X. Ou, T. Cai, and Z. Liu. (2016). Pore architecture of TRIC channels and insights into their gating mechanism. Nature. [Epub: Ahead of Print]
Yazawa M., C. Ferrante, J. Feng, K. Mio, T. Ogura, M. Zhang, P. Lin, Z. Pan, S. Komazaki, K. Kato, M. Nishi, X. Zhao, N. Weisleder, C. Sato., J. Ma and H. Takeshima. (2007). TRIC channels are essential for Ca2+ handling in intracellular stores. Nature. 448:78-82.